# RPL13A
Organism: Homo sapiens

Complexes listed under this subunit:
1. GAIT complex: RPL13A [SPIKE]
2. GAIT complex: SYNCRIP, GAPDH, EPRS1, RPL13A [CORUM, Compleat, ComplexPortal; PMID 12923550, 15479637, 8061611, 4065410, 14755292, 29152905, 22386318]